Compound: Methyl viologen
KEGG compound C00225
Also called: Paraquat dichloride; 1,1'-Dimethyl-4,4'-bipyridinium dichloride

[Properties]
* Formula: C12H14N2. 2Cl
* Exact mass: 256.0534
* Mol weight: 257.16

[Cross-references]
* CAS: 1910-42-5
* PubChem: 3525
* NIKKAJI: J203.515D
